EC 5.1.1.3: glutamate racemase (BRENDA) (part 7 of 7)
Reaction: L-glutamate = D-glutamate

Cloning (continued):
- recombinant expression of wild-type and mutant enzymes in Escherichia coli strain BL21(DE3). The expression of both the plasmid pET15b encoding the enzyme and plasmid pEB-JYRS, encoding the non-natural tRNA harboring the L-(7-hydroxycoumarin-4-yl) ethylglycine (7HC) by an orthogonal tRNA/aminoacyl-tRNA synthetase pair and corresponding tRNA synthetase, within strain BL21(DE3) appears to reduce the overall fitness of the strain, as demonstrated by a reduced growth rate in liquid culture; Bacillus subtilis [Dean 2015]
- recombinant wild type and mutant proteins are expressed in Escherichia coli cells; Bacillus subtilis [Spies 2009]
- recombinant wild type and mutants are expressed in BL21(DE3) Escherichia coli cells; Bacillus anthracis [Mehboob 2009]

Purification:
- ammonium sulfate precipitation; Fusobacterium varium [Ramezani 2011]
- ammonium sulfate precipitation, Co2+-affinity column chromatography, and anion-exchange chromatography; Bacillus anthracis [Whalen 2011]
- by using nickel-chelate chromatography; Bacillus subtilis [Spies 2009]
- by using nickel-nitrilotriacetic acid affinity chromatography and gel filtration; Bacillus anthracis [Mehboob 2009]
- by using of nickel ion affinity chromatography at 4°C; Bacillus subtilis, Fusobacterium nucleatum subsp. nucleatum [Potrykus 2009]
- enzyme is purified by using standard chromatographic methods; Staphylococcus aureus, Escherichia coli, Enterococcus faecalis, Enterococcus faecium, Helicobacter pylori [Lundqvist 2007]
- gene murI, recombinant expression of His-tagged enzyme from Escherichia coli strain BL21(DE3) by nickel affinity chromatography; Mycobacterium tuberculosis [Malapati 2018]
- partial; Escherichia coli [Yoshimura 1993]
- protein extract is loaded on a HiTrap affinity column charged with Co2+, the His-tags are not removed as the enzyme activities with and without these tags are not significantly different; Bacillus anthracis [May 2007]
- protein extract is purified by using a nickel-chelated Hi-trap chelating column, Hi-trap sp-FF cation-exchange column and by by gel-filtration on a Superdex-200 prep-grade column; Streptococcus pyogenes [Kim 2007]
- RacE1 is expressed as in Escherichia coli with an amino-terminal hexahistidine fusion peptide to facilitate purification via nickel-chelate affinity chromatography; Bacillus anthracis [Dodd 2007]
- recombinant enzyme 9.16fold from Escherichia coli strain BL21(DE3)/pET20b-murI by L-Glu affinity and anion exchange chromatography; Lactiplantibacillus plantarum [Boehmer 2013]
- recombinant His-tagged enzyme from Escherichia coli strain BL21(DE3) by nickel affinity chromatography, tag cleavage; Bacillus subtilis, Mycobacterium tuberculosis [Prosser 2016]
- recombinant His-tagged enzyme from Escherichia coli strain BL21(DE3) by nickel affinity chromatography, tag cleavage with the PreScission protease, dialysis and another step of nickel affinity chromatography, to homogeneity; Burkholderia cenocepacia [Israyilova 2016]
- recombinant His-tagged wild-type and mutant enzymes from Escherichia coli strain BL21(DE3) by nickel affinity chromatography, tag removal by TEV protease, and gel filtration, to over 95% purity; Mycobacterium tuberculosis, Mycolicibacterium smegmatis [Poen 2016]

Application:
- drug development (einzyme is potentially an attractive target for the development of new antibacterial agents because of being an essential enzyme); Bacillus anthracis [Mehboob 2009]
- drug development (enzyme MurI is essential and can serve as a target for structure-aided drug design); Mycolicibacterium smegmatis [Li 2014]
- drug development (enzyme is an attractive target for the development of antibacterial agents); Bacillus subtilis, Fusobacterium nucleatum subsp. nucleatum [Potrykus 2009]
- drug development (glutamate racemase is an attractive target for the design of antibacterial agents); Bacillus subtilis [Spies 2009]
- drug development (glutamate racemase is an enzyme essential to the bacterial cell wall biosynthesis pathway, and is therefore considered as a target for antibacterial drug discovery); Staphylococcus aureus, Escherichia coli, Enterococcus faecalis, Enterococcus faecium, Helicobacter pylori [Lundqvist 2007]
- drug development (inhibitors of glutamate racemase are potential targets as antibiotic agents against Helicobacter pylori); Helicobacter pylori [De Jonge 2009]
- drug development (the enzyme is a good target for antibacterial drug development for treatment of Burkholderia cenocepacia infections causing cystic fibrosis); Burkholderia cenocepacia [Israyilova 2016]
- medicine (MurI is a potentialtarget for controlling dental caries); Streptococcus mutans serotype c [Zhang 2016]
- medicine (the enzyme may be a viable target for developing new antibacterial agents); Streptococcus pneumoniae [de Dios 2002]
- synthesis (production of D-glutamate from L-glutamate with glutamate racemase and L-glutamate oxidase from Streptomyces sp. X119-6. Both enzymes are highly stabilized by immobilization); Bacillus subtilis [Oikawa 1999]

Names used:
- see also EC 4.4.1.13 and EC 5.1.1.1; Wolbachia pipientis, Thermotoga maritima [Ferla 2017]
- AAR; Wolbachia pipientis, Thermotoga maritima [Ferla 2017]
- BAS0806; Bacillus anthracis [Oh 2015]
- BAS4379; Bacillus anthracis [Oh 2015]
- BcGR; Burkholderia cenocepacia [Israyilova 2016]
- BsGR; Bacillus subtilis [Potrykus 2009]
- BsRacE; Bacillus subtilis [Puig 2009]
- CBL/ALR; Wolbachia pipientis, Thermotoga maritima [Ferla 2017]
- cystathionine beta-lyase; Wolbachia pipientis, Thermotoga maritima [Ferla 2017]
- D-glutamate racemase; Chlamydia trachomatis [Liechti 2018]
- DapF; Chlamydia trachomatis [Liechti 2018]
- FnGR; Fusobacterium nucleatum subsp. nucleatum [Potrykus 2009]
- GBAA_0847; Bacillus anthracis [Oh 2015]
- GBAA_4717; Bacillus anthracis [Oh 2015]
- GLR; Thermotoga maritima [Ferla 2017]
- GluR; Streptococcus pyogenes [Kim 2007]
- glutamate racemase; Bacillus anthracis, Streptococcus pyogenes, Aquifex pyrophilus, Staphylococcus aureus, Escherichia coli, Enterococcus faecalis, Enterococcus faecium, Helicobacter pylori, Mycobacterium tuberculosis, Bacillus subtilis, Fusobacterium nucleatum subsp. nucleatum [Dodd 2007, May 2007, Kim 2007, Puig 2006, Puig 2007, Lundqvist 2007, Sengupta 2006, Okrasa 2008, De Jonge 2009, Potrykus 2009, Mehboob 2009, Puig 2009, Spies 2009]
- glutamic acid racemases; Lactiplantibacillus plantarum [Boehmer 2013]
- GRL; Wolbachia pipientis [Ferla 2017]
- HpMurI; Helicobacter pylori [Mixcoha 2012]
- MetC; Wolbachia pipientis, Thermotoga maritima [Ferla 2017]
- MurI; Streptococcus pneumoniae, Aquifex pyrophilus, Staphylococcus aureus, Escherichia coli, Enterococcus faecalis, Enterococcus faecium, Helicobacter pylori, Mycobacterium tuberculosis, Bacillus subtilis, Lactiplantibacillus plantarum, Mycolicibacterium smegmatis, Bacillus anthracis, Streptococcus mutans serotype c [de Dios 2002, Puig 2006, Puig 2007, Lundqvist 2007, Sengupta 2006, Okrasa 2008, De Jonge 2009, Puig 2009, Basarab 2012, Boehmer 2013, Prosser 2016, Poen 2016, Malapati 2018, Morayya 2015, Oh 2015, Zhang 2016]
- RACE; Bacillus subtilis, Bacillus anthracis [Ruzheinikov 2005, Mehboob 2009, Puig 2009, Spies 2009, Dean 2015]
- RacE1; Bacillus anthracis [Dodd 2007, May 2007, Oh 2015]
- RacE1 (isozyme); Bacillus anthracis [Whalen 2011]
- RacE2; Bacillus anthracis [Dodd 2007, May 2007, Mehboob 2009, Oh 2015]
- RacE2 (isozyme); Bacillus anthracis [Whalen 2011]
- Rv1338; Mycobacterium tuberculosis [Morayya 2015]
- TmCBL; Thermotoga maritima [Ferla 2017]
- wMelCBL; Wolbachia pipientis [Ferla 2017]

References:
[Yoshimura 1993] Yoshimura, T.; Ashiuchi, M.; Esaki, N.; Kobatake, C.; Choi, S.Y.; Soda, K. Expression of glr (murI, dga) gene encoding glutamate racemase in Escherichia coli (1993), J. Biol. Chem., 268, 24242-24246.
[Oikawa 1999] Oikawa, T.; Watanabe, M.; Makiura, H.; Kusakabe, H.; Yamade, K.; Soda, K. Production of D-glutamate from L-glutamate with glutamate racemase and L-glutamate oxidase (1999), Biosci. Biotechnol. Biochem., 63, 2168-2173.
[de Dios 2002] de Dios, A.; Prieto, L.; Martin, J.A.; Rubio, A.; Ezquerra, J.; Tebbe, M.; Lopez de Uralde, B.; Martin, J.; Sanchez, A.; LeTourneau, D.L.; McGee, J.E.; Boylan, C.; Parr, T.R., Jr.; Smith, M.C. 4-Substituted D-glutamic acid analogues: the first potent inhibitors of glutamate racemase (MurI) enzyme with antibacterial activity (2002), J. Med. Chem., 45, 4559-4570.
[Ruzheinikov 2005] Ruzheinikov, S.N.; Taal, M.A.; Sedelnikova, S.E.; Baker, P.J.; Rice, D.W. Substrate-induced conformational changes in Bacillus subtilis glutamate racemase and their implications for drug discovery (2005), Structure, 13, 1707-1713.
[Dodd 2007] Dodd, D.; Reese, J.G.; Louer, C.R.; Ballard, J.D.; Spies, M.A.; Blanke, S.R. Functional comparison of the two Bacillus anthracis glutamate racemases (2007), J. Bacteriol., 189, 5265-5275.
[May 2007] May, M.; Mehboob, S.; Mulhearn, D.C.; Wang, Z.; Yu, H.; Thatcher, G.R.; Santarsiero, B.D.; Johnson, M.E.; Mesecar, A.D. Structural and functional analysis of two glutamate racemase isozymes from Bacillus anthracis and implications for inhibitor design (2007), J. Mol. Biol., 371, 1219-1237.
[Kim 2007] Kim, K.H.; Bong, Y.J.; Park, J.K.; Shin, K.J.; Hwang, K.Y.; Kim, E.E. Structural basis for glutamate racemase inhibition (2007), J. Mol. Biol., 372, 434-443.
[Puig 2006] Puig, E.; Garcia-Viloca, M.; Gonzalez-Lafont, A.; Lluch, J.M. On the ionization state of the substrate in the active site of glutamate racemase. A QM/MM study about the importance of being zwitterionic (2006), J. Phys. Chem. A, 110, 717-725.
[Puig 2007] Puig, E.; Garcia-Viloca, M.; Gonzalez-Lafont, A.; Lluch, J.M.; Field, M.J. New insights into the reaction mechanism catalyzed by the glutamate racemase enzyme: pH titration curves and classical molecular dynamics simulations (2007), J. Phys. Chem. B, 111, 2385-2397.
[Lundqvist 2007] Lundqvist, T.; Fisher, S.L.; Kern, G.; Folmer, R.H.; Xue, Y.; Newton, D.T.; Keating, T.A.; Alm, R.A.; de Jonge, B.L. Exploitation of structural and regulatory diversity in glutamate racemases (2007), Nature, 447, 817-822.
[Sengupta 2006] Sengupta, S.; Shah, M.; Nagaraja, V. Glutamate racemase from Mycobacterium tuberculosis inhibits DNA gyrase by affecting its DNA-binding (2006), Nucleic Acids Res., 34, 5567-5576.
[Okrasa 2008] Okrasa, K.; Levy, C.; Hauer, B.; Baudendistel, N.; Leys, D.; Micklefield, J. Structure and mechanism of an unusual malonate decarboxylase and related racemases (2008), Chem. Eur. J., 14, 6609-6613.
[De Jonge 2009] De Jonge, B.; Kutschke, A.; Uria-Nickelsen, M.; Kamp, H.; Mills, S. Pyrazolopyrimidinediones are selective agents for Helicobacter pylori that suppress growth through inhibition of glutamate racemase (MurI) (2009), Antimicrob. Agents Chemother., 53, 3331-3336.
[Potrykus 2009] Potrykus, J.; Flemming, J.; Bearne, S. Kinetic characterization and quaternary structure of glutamate racemase from the periodontal anaerobe Fusobacterium nucleatum (2009), Arch. Biochem. Biophys., 491, 16-24.
[Mehboob 2009] Mehboob, S.; Guo, L.; Fu, W.; Mittal, A.; Yau, T.; Truong, K.; Johlfs, M.; Long, F.; Fung, L.; Johnson, M. Glutamate racemase dimerization inhibits dynamic conformational flexibility and reduces catalytic rates (2009), Biochemistry, 48, 7045-7055.
[Puig 2009] Puig, E.; Mixcoha, E.; Garcia-Viloca, M.; González-Lafont, A.; Lluch, J. How the substrate D-glutamate drives the catalytic action of bacillus subtilis glutamate racemase (2009), J. Am. Chem. Soc., 131, 3509-3521.
[Spies 2009] Spies, M.; Reese, J.; Dodd, D.; Pankow, K.; Blanke, S.; Baudry, J. Determinants of catalytic power and ligand binding in glutamate racemase (2009), J. Am. Chem. Soc., 131, 5274-5284.
[Ramezani 2011] Ramezani, M.; Resmer, K.L.; White, R.L. Glutamate racemization and catabolism in Fusobacterium varium (2011), FEBS J., 278, 2540-2551.
[Whalen 2011] Whalen, K.L.; Tussey, K.B.; Blanke, S.R.; Spies, M.A. Nature of allosteric inhibition in glutamate racemase: discovery and characterization of a cryptic inhibitory pocket using atomistic MD simulations and pKa calculations (2011), J. Phys. Chem. B, 115, 3416-3424.
[Basarab 2012] Basarab, G.S.; Hill, P.; Eyermann, C.J.; Gowravaram, M.; Kaeck, H.; Osimoni, E. Design of inhibitors of Helicobacter pylori glutamate racemase as selective antibacterial agents: incorporation of imidazoles onto a core pyrazolopyrimidinedione scaffold to improve bioavailabilty (2012), Bioorg. Med. Chem. Lett., 22, 5600-5607.
[Mixcoha 2012] Mixcoha, E.; Garcia-Viloca, M.; Lluch, J.M.; Gonzalez-Lafont, A. Theoretical analysis of the catalytic mechanism of Helicobacter pylori glutamate racemase (2012), J. Phys. Chem. B, 116, 12406-12414.
[Boehmer 2013] Boehmer, N.; Dautel, A.; Eisele, T.; Fischer, L. Recombinant expression, purification and characterisation of the native glutamate racemase from Lactobacillus plantarum NC8 (2013), Protein Expr. Purif., 88, 54-60.
[Dean 2015] Dean, S.F.; Whalen, K.L.; Spies, M.A. Biosynthesis of a novel glutamate racemase containing a site-specific 7-hydroxycoumarin amino acid enzyme-ligand promiscuity revealed at the atomistic level (2015), ACS Cent. Sci., 1, 364-373 .
[Prosser 2016] Prosser, G.A.; Rodenburg, A.; Khoury, H.; de Chiara, C.; Howell, S.; Snijders, A.P.; de Carvalho, L.P. Glutamate racemase is the primary target of beta-chloro-D-alanine in Mycobacterium tuberculosis (2016), Antimicrob. Agents Chemother., 60, 6091-6099 .
[Poen 2016] Poen, S.; Nakatani, Y.; Opel-Reading, H.K.; Lasse, M.; Dobson, R.C.; Krause, K.L. Exploring the structure of glutamate racemase from Mycobacterium tuberculosis as a template for anti-mycobacterial drug discovery (2016), Biochem. J., 473, 1267-1280 .
[Malapati 2018] Malapati, P.; Krishna, V.S.; Nallangi, R.; Srilakshmi, R.R.; Sriram, D. Identification and development of benzoxazole derivatives as novel bacterial glutamate racemase inhibitors (2018), Eur. J. Med. Chem., 145, 23-34 .
[Morayya 2015] Morayya, S.; Awasthy, D.; Yadav, R.; Ambady, A.; Sharma, U. Revisiting the essentiality of glutamate racemase in Mycobacterium tuberculosis (2015), Gene, 555, 269-276 .
[Li 2014] Li, Y.; Mortuza, R.; Milligan, D.L.; Tran, S.L.; Strych, U.; Cook, G.M.; Krause, K.L. Investigation of the essentiality of glutamate racemase in Mycobacterium smegmatis (2014), J. Bacteriol., 196, 4239-4244 .
[Oh 2015] Oh, S.Y.; Richter, S.G.; Missiakas, D.M.; Schneewind, O. Glutamate racemase mutants of Bacillus anthracis (2015), J. Bacteriol., 197, 1854-1861 .
[Liechti 2018] Liechti, G.; Singh, R.; Rossi, P.; Gray, M.; Adams, N.; Maurelli, A. Chlamydia trachomatis dapF encodes a bifunctional enzyme capable of both D-glutamate racemase and diaminopimelate epimerase activities (2018), mBio, 9, pii: e00204-18 .
[Zhang 2016] Zhang, J.; Liu, J.; Ling, J.; Tong, Z.; Fu, Y.; Liang, M. Inactivation of glutamate racemase (MurI) eliminates virulence in Streptococcus mutans (2016), Microbiol. Res., 186-187, 1-8 .
[Israyilova 2016] Israyilova, A.; Buroni, S.; Forneris, F.; Scoffone, V.C.; Shixaliyev, N.Q.; Riccardi, G.; Chiarelli, L.R. Biochemical characterization of glutamate racemase - a new candidate drug target against Burkholderia cenocepacia infections (2016), PLoS ONE, 11, e0167350 .
[Ferla 2017] Ferla, M.P.; Brewster, J.L.; Hall, K.R.; Evans, G.B.; Patrick, W.M. Primordial-like enzymes from bacteria with reduced genomes (2017), Mol. Microbiol., 105, 508-524 .